Riboflavin biosynthesis in Thermococcus onnurineus (strain NA1)

Class: Cofactor biosynthesis

Sub-pathway: riboflavin from 2-hydroxy-3-oxobutyl phosphate and 5-amino-6-(D-ribitylamino)uracil
Step 1 of 2: 6,7-dimethyl-8-ribityllumazine synthase, gene ribH (TON_0607), UniProt B6YUQ8, EC 2.5.1.78
  (2S)-2-hydroxy-3-oxobutyl phosphate + 5-amino-6-(D-ribitylamino)uracil = 6,7-dimethyl-8-(1-D-ribityl)lumazine + phosphate + 2 H2O + H(+) [RHEA:26152]
  Function: Catalyzes the formation of 6,7-dimethyl-8-ribityllumazine by condensation of 5-amino-6-(D-ribitylamino)uracil with 3,4-dihydroxy-2-butanone 4-phosphate. This is the penultimate step in the biosynthesis of riboflavin.
  Evidence for the pathway: by sequence model
